Class: enzyme

Ligands:
1. Endogenous: geranylgeranyl diphosphate (inhibitor, feedback inhibition; pKi 4.6; human; PMID 16698791)
2. (2E, 6E)-farnesylbisphosphonate (inhibitor, inhibition; pIC50 7.0; human; PMID 17905588)
3. 3-azageranylgeranyl diphosphate (inhibitor, inhibition; pIC50 6.8; human; PMID 12014956)
4. BPH-252 (inhibitor, inhibition; pIC50 6.2; human; PMID 18800762)
5. BPH-252 (inhibitor, inhibition; pIC50 6.1; human; PMID 12014956)
6. BPH-608 (inhibitor, inhibition; pKi 7.2; human; PMID 17535895)
7. BPH-628 (inhibitor, inhibition; pIC50 6.1; human; PMID 18800762)
8. BPH-628 (inhibitor, inhibition; pIC50 6.1; human; PMID 17535895)
9. BPH-629 (inhibitor, inhibition; pKi 7.0; human; PMID 17535895)
10. BPH-675 (inhibitor, inhibition; pKi 7.2; human; PMID 17535895)
11. BPH-676 (inhibitor, inhibition; pKi 7.0; human; PMID 17535895)
12. BPH-715 (inhibitor, inhibition; pIC50 6.5; human; PMID 18800762)
13. BPH-742 (inhibitor, inhibition; pIC50 7.0; human; PMID 18800762)
14. compound 11 [PMID: 18800762] (inhibitor, inhibition; pIC50 5.6; human; PMID 18800762)
15. compound 12  [PMID: 12014956] (inhibitor, inhibition; pIC50 6.5; human; PMID 12014956)
16. compound 14 [PMID: 18800762] (inhibitor, inhibition; pIC50 6.5; human; PMID 18800762)
17. compound 16 [PMID: 18800762] (inhibitor, inhibition; pIC50 6.5; human; PMID 18800762)
18. compound 19 [PMID: 18800762] (inhibitor, inhibition; pIC50 6.2; human; PMID 18800762)
19. compound 47 [PMID: 18800762] (inhibitor, inhibition; pIC50 4.6; human; PMID 18800762)
20. compound 51 [PMID: 18800762] (inhibitor, inhibition; pIC50 4.1; human; PMID 18800762)
21. digeranyl bisphosphonate (inhibitor, inhibition; pIC50 6.0; human; PMID 18800762)
22. digeranyl bisphosphonate (inhibitor, inhibition; pIC50 6.7; human; PMID 17208200)
23. minodronic acid (inhibitor, inhibition; pIC50 6.2; human; PMID 20394422)
24. minodronic acid (inhibitor, inhibition; pIC50 4.0; human; PMID 18800762)

Target: geranylgeranyl diphosphate synthase
Family: Lanosterol biosynthesis pathway
Genes: human GGPS1; mouse Ggps1; rat Ggps1